Automatic matches of the figure's words to Homo sapiens gene names (unchecked): CTNNB1, NF2, SOX21-AS1, CCND1, WWC1, TSPAN8, MST1, LATS2

Caption: Tumor-associated signaling pathways influenced by lncRNA SOX21-AS1 in breast cancer, lung adenocarcinoma, and glioma. SOX21-AS1 is implicated in promoting tumorigenesis by activation of PI3K/AKT signaling pathway, Wnt/β-catenin signaling pathway, ERK signaling pathway, and inactivation of Hippo signaling pathway.
Paper: SRY-box transcription factor 21 antisense divergent transcript 1: Regulatory roles and clinical significance in neoplastic conditions and Alzheimer's Disease. Ling Lei, et al. J Cancer. 2023;14(17). PMC10622988, F4
Pathway figure: Tumor-associated signaling pathways influenced by lncRNA SOX21-AS1 in breast cancer, lung adenocarcinoma, and glioma
